Organism: Plasmodium falciparum 3D7
Source: Malaria Parasite Metabolic Pathways (MPMP)

Proteins in the map:
- PF3D7_0305600
- PF3D7_1362200: RuvB-like helicase 3
- PF3D7_0904800: replication protein A1, small fragment
- PF3D7_1426100: transcription factor btf3, putative
- PF3D7_0817900: high mobility group protein B2
- PF3D7_1417800: DNA replication licensing factor MCM2
- PF3D7_1239200: transcription factor with AP2 domain(s)
- PF3D7_1007700
- PF3D7_0613800
- PF3D7_1014600: transcriptional coactivator ADA2
- PF3D7_0517400: FACT complex subunit SPT16, putative
- PF3D7_1325000: U6 snRNA-associated Sm-like protein LSm6, putative
- PF3D7_1107300: polyadenylate-binding protein-interacting protein 1, putative
- PF3D7_1224300: polyadenylate-binding protein 1, putative
- PF3D7_1022400: serine/arginine-rich splicing factor 4
- PF3D7_0321600: ATP-dependent RNA helicase ddx42, putative
- PF3D7_0917600: pre-mRNA-splicing factor ATP-dependent RNA helicase PRP43, putative
- PF3D7_1006800: G-strand-binding protein 2
- PF3D7_0929200: RNA-binding protein, putative
- PF3D7_0823200: RNA-binding protein, putative
- PF3D7_0923900: polyadenylate-binding protein 2, putative
- PF3D7_0812500: RNA-binding protein, putative
- PF3D7_1002400: transformer-2 protein homolog beta, putative
- PF3D7_0605100
- PF3D7_0916700: RNA-binding protein musashi, putative
- PF3D7_1359400: Cugbp Elav-like family member 1
- PF3D7_1321700: splicing factor 1
- PF3D7_0209800
- PF3D7_0602200
- PF3D7_0826700: receptor for activated c kinase
- PF3D7_0307100: 40S ribosomal protein S12, putative
- PF3D7_0813900: 40S ribosomal protein S16, putative
- PF3D7_1144000: 40S ribosomal protein S21
- PF3D7_1026800: 40S ribosomal protein S2
- PF3D7_1408600: 40S ribosomal protein S8e, putative
- PF3D7_0309600: 60S acidic ribosomal protein P2
- PF3D7_0517000: 60S ribosomal protein L12, putative
- PF3D7_1365900: ubiquitin-60S ribosomal protein L40
- PF3D7_1130200: 60S ribosomal protein P0
- PF3D7_1244800: translation machinery-associated protein 46, putative
- PF3D7_0607000: translation initiation factor IF-2, putative
- PF3D7_0319600
- PF3D7_1357100: elongation factor 1-alpha
- PF3D7_0913200: elongation factor 1-beta
- PF3D7_1338300: elongation factor 1-gamma, putative
- PF3D7_1451100: elongation factor 2
- PF3D7_1468700
- PF3D7_1204300: eukaryotic translation initiation factor 5A
- PF3D7_1410600: eukaryotic translation initiation factor 2 subunit gamma, putative
- PF3D7_0716800: eukaryotic translation initiation factor 3 subunit I, putative
- PF3D7_1007900: eukaryotic translation initiation factor 3 subunit d, putative
- PF3D7_1206200: eukaryotic translation initiation factor 3 subunit C, putative
- PF3D7_0815600: eukaryotic translation initiation factor 3 subunit G, putative
- PF3D7_1358500
- PF3D7_1015200: cysteine--tRNA ligase, putative
- PF3D7_1349200: glutamate--tRNA ligase, putative
- PF3D7_1420400: glycine--tRNA ligase
- PF3D7_1332900: isoleucine--tRNA ligase, putative
- PF3D7_0622800: leucine--tRNA ligase, putative
- PF3D7_1350100
- PF3D7_1034900
- PF3D7_1104000: phenylalanine--tRNA ligase beta subunit
- PF3D7_0717700: serine--tRNA ligase, putative
- PF3D7_1442300: tRNA import protein tRIP
- PF3D7_1436300
- PF3D7_1129100: parasitophorous vacuolar protein 1
- PF3D7_0926100: protein kinase, putative
- PF3D7_1138500: protein phosphatase 2C protein phosphatase PPM2
- PF3D7_0805700: serine/threonine protein kinase, FIKK family
- PF3D7_1355500: serine/threonine protein phosphatase 5
- PF3D7_0624600: iswi chromatin-remodeling complex atpase
- PF3D7_0320900
- PF3D7_0610400: histone H3
- PF3D7_1105000
- PF3D7_0814200: DNA/RNA-binding protein Alba 1
- PF3D7_1006200: DNA/RNA-binding protein Alba 3
- PF3D7_1346300
- PF3D7_1355100: DNA replication licensing factor MCM6
- PF3D7_0705400: DNA replication licensing factor MCM7
- PF3D7_0527000: DNA replication licensing factor MCM3, putative
- PF3D7_1317100: DNA replication licensing factor MCM4
- PF3D7_1211700: DNA replication licensing factor MCM5, putative
- PF3D7_1361900: proliferating cell nuclear antigen 1
- PF3D7_0823300
- PF3D7_0107000: centrin-1
- PF3D7_1446600: centrin-2
- PF3D7_1027700: centrin-3
- PF3D7_0110700
- PF3D7_1224500: histone chaperone ASF1
- PF3D7_1023900
- PF3D7_0919000: nucleosome assembly protein
- PF3D7_1203700: nucleosome assembly protein
- PF3D7_0915400: ATP-dependent 6-phosphofructokinase
- PF3D7_1015900: enolase
- PF3D7_1444800: fructose-bisphosphate aldolase
- PF3D7_1436000: glucose-6-phosphate isomerase
- PF3D7_1462800: glyceraldehyde-3-phosphate dehydrogenase
- PF3D7_0624000: hexokinase
- PF3D7_1324900: L-lactate dehydrogenase
- PF3D7_0922500: phosphoglycerate kinase
- PF3D7_1120100: phosphoglycerate mutase, putative
- PF3D7_0626800: pyruvate kinase
- PF3D7_1439900: triosephosphate isomerase
- PF3D7_1454700: 6-phosphogluconate dehydrogenase, decarboxylating, putative
- PF3D7_1453800: glucose-6-phosphate dehydrogenase-6-phosphogluconolactonase
- PF3D7_0610800
- PF3D7_0406400
- PF3D7_0303700: lipoamide acyltransferase component of branched-chain alpha-keto acid dehydrogenase complex
- PF3D7_1216200: glycerol-3-phosphate dehydrogenase [NAD+], putative
- PF3D7_0801800: mannose-6-phosphate isomerase, putative
- PF3D7_0520900: S-adenosyl-L-homocysteine hydrolase adenosylhomocysteinase
- PF3D7_0608800: ornithine aminotransferase
- PF3D7_1033100: S-adenosylmethionine decarboxylase/ornithine decarboxylase
- PF3D7_0922200: S-adenosylmethionine synthetase
- PF3D7_0802000: glutamate dehydrogenase, putative
- PF3D7_1416500: NADP-specific glutamate dehydrogenase
- PF3D7_1357900: pyrroline-5-carboxylate reductase, putative
- PF3D7_0920800: inosine-5'-monophosphate dehydrogenase
- PF3D7_0704400: phosphoinositide-binding protein, putative
- PF3D7_0525100: acyl-CoA synthetase
- PF3D7_1124600: ethanolamine kinase
- PF3D7_1031200: MORN repeat-containing protein 1
- PF3D7_0511800: inositol-3-phosphate synthase
- PF3D7_1403900: serine/threonine protein phosphatase cpped1
- PF3D7_0110600: phosphatidylinositol-4-phosphate 5-kinase
- PF3D7_1343000: phosphoethanolamine N-methyltransferase
- PF3D7_1008900: adenylate kinase
- PF3D7_1029600: adenosine deaminase
- PF3D7_1012400: hypoxanthine-guanine phosphoribosyltransferase
- PF3D7_1012600: GMP synthase [glutamine-hydrolyzing]
- PF3D7_1308200: carbamoyl phosphate synthetase
- PF3D7_1410200: CTP synthase
- PF3D7_1366500: nucleoside diphosphate kinase
- PF3D7_0513300
- PF3D7_1437200: ribonucleoside-diphosphate reductase large subunit, putative
- PF3D7_0802200: 1-cys peroxiredoxin
- PF3D7_0306300: glutaredoxin 1
- PF3D7_1212000: glutathione peroxidase-like thioredoxin peroxidase
- PF3D7_1419800: glutathione reductase
- PF3D7_1438900: thioredoxin peroxidase 1
- PF3D7_1457200: thioredoxin 1
- PF3D7_0918900: gamma-glutamylcysteine synthetase
- PF3D7_0627500: protein DJ-1
- PF3D7_0417200
- PF3D7_1235600: serine hydroxymethyltransferase
- PF3D7_0621200: pyridoxine biosynthesis protein PDX1
- PF3D7_0929400: high molecular weight rhoptry protein 2
- PF3D7_0905400
- PF3D7_1027300: peroxiredoxin merozoite capping protein 1
- PF3D7_0930300: merozoite surface protein 1
- PF3D7_1466900
- PF3D7_0707300: rhoptry-associated membrane antigen
- PF3D7_1410400: rhoptry-associated protein 1
- PF3D7_1420700: surface protein P113
- PF3D7_0623100: nuclear polyadenylated rna-binding protein nab2
- PF3D7_1246200: actin I
- PF3D7_1412500: actin II
- PF3D7_0903700: alpha tubulin 1
- PF3D7_0932200: profilin
- PF3D7_1008700: tubulin beta chain
- PF3D7_1215300
- PF3D7_0306200: activator of Hsp90 ATPase, AHA1
- PF3D7_1124700: GrpE protein homolog, mitochondrial, putative
- PF3D7_1333000: 20 kDa chaperonin
- PF3D7_0528700: peptidyl-prolyl cis-trans isomerase
- PF3D7_1473200: DnaJ protein, putative
- PF3D7_1307200: DnaJ protein, putative
- PF3D7_1222300: endoplasmin, putative
- PF3D7_1247400
- PF3D7_0213100: protein SIS1
- PF3D7_1015600: heat shock protein 60
- PF3D7_0917900: PfHsp70-2
- PF3D7_0818900: PfHsp70-1
- PF3D7_1134000: PfHsp70-3
- PF3D7_1344200: PfHsp70-y
- PF3D7_0708400: heat shock protein 90
- PF3D7_1118200
- PF3D7_1443900: heat shock protein 90, putative
- PF3D7_0527500
- PF3D7_1434300: Hsp70/Hsp90 organizing protein
- PF3D7_0708800
- PF3D7_0621800: nascent polypeptide-associated complex subunit alpha, putative
- PF3D7_0322000: peptidyl-prolyl cis-trans isomerase
- PF3D7_1115600: peptidyl-prolyl cis-trans isomerase
- PF3D7_1416900: prefoldin subunit 2, putative
- PF3D7_0512000: prefoldin subunit 6
- PF3D7_0904500: prefoldin subunit 4, putative
- PF3D7_0827900: protein disulfide isomerase
- PF3D7_1304500: small heat shock protein, putative
- PF3D7_0320300
- PF3D7_0306800
- PF3D7_1357800: T-complex protein 1 subunit delta, tcp-1-delta
- PF3D7_1132200: T-complex protein 1 subunit alpha
- PF3D7_0308200: T-complex protein 1 subunit eta
- PF3D7_0109400: tubulin-specific chaperone a, putative
- PF3D7_1454400: aminopeptidase P
- PF3D7_1116700: dipeptidyl aminopeptidase 1 cathepsin C, homolog
- PF3D7_1115700: cysteine proteinase falcipain 2a falcipain 2
- PF3D7_1115300: falcipain 2' cysteine proteinase falcipain 2b
- PF3D7_1115400: cysteine proteinase falcipain 3
- PF3D7_1360800: falcilysin
- PF3D7_0911900: inhibitor of cysteine proteases falstatin
- PF3D7_1118300: insulinase, putative
- PF3D7_1446200: M17 leucyl aminopeptidase
- PF3D7_1311800: M1-family alanyl aminopeptidase
- PF3D7_1408000: plasmepsin II
- PF3D7_1408100: plasmepsin III histo-aspartic protease
- PF3D7_0413600: 26S protease regulatory subunit 6B, putative; 26S proteasome AAA-ATPase subunit RPT3
- PF3D7_1008400: 26S protease regulatory subunit 4, putative
- PF3D7_1130400: 26S protease regulatory subunit 6A, putative
- PF3D7_1466300: 26S proteasome regulatory subunit RPN2, putative
- PF3D7_0619400: cell division cycle protein 48 homologue, putative
- PF3D7_1011700: DNA repair protein RAD23, putative
- PF3D7_1211800: polyubiquitin
- PF3D7_0317800
- PF3D7_1368100: 26S proteasome regulatory subunit RPN11, putative
- PF3D7_0608500: proteasome subunit alpha type-2, putative
- PF3D7_0807800: 26S proteasome regulatory subunit RPN10, putative
- PF3D7_0727400: proteasome subunit alpha type-5, putative
- PF3D7_0518300: proteasome subunit beta type-1, putative
- PF3D7_1353900: proteasome subunit alpha type-7, putative
- PF3D7_1474800: proteasome subunit alpha type-1, putative
- PF3D7_1367000: suppressor of kinetochore protein 1, putative
- PF3D7_0505800: small ubiquitin-related modifier
- PF3D7_0413900: ubiquitin carboxyl-terminal hydrolase 13, putative
- PF3D7_1460400: ubiquitin carboxyl-terminal hydrolase isozyme L3
- PF3D7_0527100: ubiquitin-conjugating enzyme E2 13
- PF3D7_1356300: ubiquitin-conjugating enzyme E2, putative
- PF3D7_0808300
- PF3D7_0904600
- PF3D7_1407800: plasmepsin IV
- PF3D7_0207600: serine repeat antigen 5
- PF3D7_0904100: AP-4 complex subunit epsilon, putative
- PF3D7_1108600: endoplasmic reticulum-resident calcium binding protein
- PF3D7_1117700: GTP-binding nuclear protein RAN/TC4
- PF3D7_0812400: karyopherin alpha
- PF3D7_0524000
- PF3D7_0807300: ras-related protein Rab-18
- PF3D7_0903200
- PF3D7_0419600: ran-specific GTPase-activating protein 1, putative
- PF3D7_1016300: glycophorin binding protein
- PF3D7_1011800: PRE-binding protein
- PF3D7_0511000: translationally-controlled tumor protein homolog
- PF3D7_1229400: macrophage migration inhibitory factor
- PF3D7_0500800
- PF3D7_1010700: dolichyl-phosphate-mannose-protein mannosyltransferase, putative
- PF3D7_1149000
- PF3D7_0532100
- PF3D7_1201000: Plasmodium exported protein (PHISTb), unknown function
- PF3D7_0532300: Plasmodium exported protein (PHISTb), unknown function
- PF3D7_0817300: conserved Plasmodium protein, unknown function, asparagine-rich antigen
- PF3D7_1110400: RNA-binding protein, putative
- PF3D7_0818200: 14-3-3 protein
- PF3D7_1434200: calmodulin
- PF3D7_0722400: OBG-like ATPase 1, putative
- PF3D7_1223100: cAMP-dependent protein kinase regulatory subunit
- PF3D7_0220000: liver stage antigen 3
- PF3D7_1236100: clustered-asparagine-rich protein
- PF3D7_1033400: haloacid dehalogenase-like hydrolase
- PF3D7_1311900: V-type proton ATPase catalytic subunit A
- PF3D7_0406100: V-type proton ATPase subunit B
- PF3D7_1235700: ATP synthase subunit beta, mitochondrial
- PF3D7_1132300: nucleic acid binding protein, putative

This is the pathway S-nitrosylated proteins

Category: Biochemistry > Post-translational - Other protein modifications
